TNF-induced NFKB and apoptosis pathways
A stochastic model for identifying differential gene pair co-expression patterns in prostate cancer progression. Wen Juan Mo, et al. BMC Genomics. 2009;10:340-340. PMC2737000, Figure 4

TNF-induced NF-κB and apoptosis pathways. Gene in a dark ellipse means it displays differential effects but is missed in the microarray data set. A red arrow indicates an inferred positive effect, and a green bar indicates an inferred negative effect. Double slashes means the effect is blocked. A rectangle containing two genes indicates that these two proteins constitute a complex. If a gene-to-gene effect is inferred to only occur in HS stage or HR stage, the line between the two genes is marked with 'HS' or 'HR' in a small circle, respectively. A blue arrow suggests a lead to final effect, such as apoptosis or proliferation. Note that p50 and RELA constitute the complex NF-κB. This figure illustrates the completions between NF-κB pathway and apoptosis pathway represented by molecular regulation changes during cancer progression.

Possible Homo sapiens genes, matched automatically to the figure's text: TNF, FAS, CSNK2A2, FADD, TNFRSF10B, TRADD, TRAF2, BCL2L2, BID, BNIP3L, IKBKB, PRKCA, GSK3B, BIRC2, MCL1, CDKN2A, RELA
